gtrB, CPS-53 (KpLE1) prophage; bactoprenol glucosyl transferase (Escherichia coli K-12)
============================================================

Lipid-related gene in the LIPID MAPS Proteome Database (LMP007738). Gene ID 949098. UniProt P77293.

Synonyms: ECK2345; JW2347; yfdH
Summary: GtrB transfers glucose from UDP-glucose to undecaprenyl pyrophosphate before translocation by GtrA. [More information is available at EcoGene: EG14132]. YfdH is an inner membrane protein with two predicted transmembrane helices. [More information is available at EcoCyc: G7220].
Function: Involved in O antigen modification. Catalyzes the transfer of the glucose residue from UDP-glucose to a lipid carrier (By similarity). {ECO:0000250}.
Similarity: Belongs to the glycosyltransferase 2 family. GtrB subfamily. {ECO:0000305}.
Subcellular Location: Cell inner membrane; Multi-pass membrane protein.
GO function: transferase activity, transferring glycosyl groups (IEA)
GO component: integral component of membrane (IEA); plasma membrane (IEA)
Domains: Glycosyltransferase 2-like; Nucleotide-diphospho-sugar transferases